Pathway figure: Polyplex internalization pathways, driven by mediators, cytoskeleton movements, and GTPase signaling
Paper: Pathways governing polyethylenimine (PEI) polyplex transfection in microporous annealed particle (MAP) scaffolds. Norman Truong, et al. Bioconjug Chem. ;30(2):476-486. PMC7290906, Figure 1
Automatic matches of the figure's words to Homo sapiens gene names (unchecked): RHOA, CDC42, PAK1

Caption: Polyplex internalization pathways, driven by mediators, cytoskeleton movements, and GTPase signaling. While many more pathways influence those shown, in addition to feedback control from extracellular and intracellular factors, the simple overview highlights the key mechanisms of interest and methods for inhibition or activation for know effectors RhoA, Rac, and Cdc42–. The YAP/TAZ pathway was also explored as past studies have shown a possible relation between Rho and actin polymerization regulation through YAP–. Note that bold arrows indicate the general flow for cascades as it related to polyplex uptake and processing or membrane resturcturing, with dotted arrows indicating cross-pathway interactions between different cascades.
